MNXR200194: glycerol-3-phosphate cytidylyltransferase

Reaction: CTP (MNXM1103718) + H(+) (MNXM1) + sn-glycerol 1-phosphate (MNXM727062) = diphosphate (MNXM11) + (2S)-CDP-glycerol (MNXM1559961)
Mass and charge balanced.
Compounds:
- CTP (MNXM1103718; chebi:37563), C9H12N3O14P3, charge -4, SMILES NC1=NC(=O)N([C@@H]2O[C@H](COP(=O)([O-])OP(=O)([O-])OP(=O)([O-])[O-])[C@@H](O)[C@H]2O)C=C1
- H(+) (MNXM1; mnx:PROTON), H, charge 1, SMILES [H+]
- sn-glycerol 1-phosphate (MNXM727062; chebi:57685), C3H7O6P, charge -2, SMILES O=P([O-])([O-])OC[C@@H](O)CO
- diphosphate (MNXM11; chebi:33019), HO7P2, charge -3, SMILES [H]OP(=O)([O-])OP(=O)([O-])[O-]
- (2S)-CDP-glycerol (MNXM1559961; metacycM:CPD-26205), C12H19N3O13P2, charge -2, SMILES NC1=NC(=O)N([C@@H]2O[C@H](COP(=O)([O-])OP(=O)([O-])OC[C@@H](O)CO)[C@@H](O)[C@H]2O)C=C1
EC numbers: 2.7.7.39 (glycerol-3-phosphate cytidylyltransferase)

The same reaction in each source database:
- MetaCyc RXN-23656: sn-glycerol 1-phosphate + CTP + H+ => (2S)-CDP-glycerol + diphosphate
